Organism: Homo sapiens
Category: Metabolite Pathway / Drug Action

Description
Chlorothiazide (also known as Diuril) is an organic compound that used for diuretic. It can inhibit the solute carrier family 12 member 3 (also known as sodium-chloride symporter) in the nephron to prevent water reabsorption. Solute carrier family 12 member 3 is also used for sodium reabsorption that count for 5% of total amount. Solute carrier family 12 member 3 transports chloride and sodium from lumen to epithelial cell, and sodium/potassium ATPases facilitate the export of sodium to basolateral interstitium to provide sodium gradient that will increase the osmolarity in interstitium, which lead to establishment of osmotic gradient for water reabsorption.

Reactions and transport
1. Transport: L-Cysteine [Extracellular Space] => L-Cysteine [Cytosol]; transporter: Neutral and basic amino acid transport protein rBAT/B(0,+)-type amino acid transporter 1 (SLC3A1, SLC7A9)
2. Transport: Organic Anion [Cytosol] => Organic Anion [Extracellular Space]; transporter: Solute carrier family 22 member 6 (SLC22A6)
3. Transport: Chloride ion [Cytosol] + Potassium [Cytosol] => Chloride ion [Extracellular Space] + Potassium [Extracellular Space]; transporter: Solute carrier family 12 member 6 (SLC12A6)
4. Transport: Sodium [Extracellular Space] + 2 Chloride ion [Extracellular Space] + Potassium [Extracellular Space] => 2 Chloride ion [Cytosol] + Potassium [Cytosol] + Sodium [Cytosol]; transporter: Solute carrier family 12 member 1 (SLC12A1)
5. Transport: Sodium [Extracellular Space] + Chloride ion [Extracellular Space] => Chloride ion [Cytosol] + Sodium [Cytosol]; transporter: Solute carrier family 12 member 3 (SLC12A3)
6. Transport: Chloride ion [Cytosol] => Chloride ion [Extracellular Space]; transporter: Chloride channel protein ClC-Ka (CLCNKA)
7. Transport: Imino acids [Extracellular Space] + Sodium [Extracellular Space] + Chloride ion [Extracellular Space] => Imino acids [Cytosol] + Chloride ion [Cytosol] + Sodium [Cytosol]; transporter: Sodium- and chloride-dependent transporter XTRP3 (SLC6A20)
8. Transport: 3 Sodium [Cytosol] + 2 Potassium [Extracellular Space] => 3 Sodium [Extracellular Space] + 2 Potassium [Cytosol]; transporter: Sodium/potassium ATPase (ATP1B2, ATP1A1, ATP1B1, FXYD2, ATP1A4, ATP1A2, ATP1B3, ATP1A3)
9. Transport: Organic Cation [Cytosol] => Organic Cation [Extracellular Space]; transporter: Solute carrier family 22 member 2 (SLC22A2)
10. Transport: Sodium [Extracellular Space] => Sodium [Cytosol]; transporter: Epithelial Sodium Channel (SCNN1G, SCNN1D, SCNN1B, SCNN1A)
11. Transport: Chlorothiazide [Cytosol] => Chlorothiazide [Extracellular Space]; transporter: Solute carrier family 22 member 6 (SLC22A6)
12. Transport: Large Neutral Amino Acids [Cytosol] => Large Neutral Amino Acids [Extracellular Space]; transporter: SLC3A2/4F2hc Large neutral amino acids transporter small subunit 1 (SLC7A5, SLC3A2), SLC3A2/4F2hc Large neutral amino acids transporter small subunit 2 (SLC7A8, SLC3A2)
13. Transport: Sodium [Extracellular Space] + L-Amino acid [Extracellular Space] => L-Amino acid [Cytosol] + Sodium [Cytosol]; transporter: Excitatory amino acid transporter 3 (SLC1A1)
14. Transport: L-Amino acid [Cytosol] + Sodium [Cytosol] => Sodium [Extracellular Space] + L-Amino acid [Extracellular Space]; transporter: Sodium-coupled neutral amino acid transporter 4 (SLC38A4)
15. Transport: L-Amino acid [Cytosol] + Sodium [Cytosol] => Sodium [Extracellular Space] + L-Amino acid [Extracellular Space]; transporter: SLC3A2/4F2hc Y+L amino acid transporter 2 (SLC3A2, SLC7A6), SLC3A2/4F2hc Y+L amino acid transporter 1 (SLC7A7, SLC3A2)
16. Transport: Hydrogen carbonate [Extracellular Space] => Hydrogen carbonate [Cytosol]
17. Transport: Hydrogen carbonate [Cytosol] => Hydrogen carbonate [Extracellular Space]
18. Transport: Urea [Cytosol] => Urea [Extracellular Space]; transporter: Urea transporter 2 (SLC14A2)
19. Transport: Urea [Extracellular Space] => Urea [Cytosol]; transporter: Urea transporter 2 (SLC14A2)

Regulation
Chlorothiazide inhibits (-) Solute carrier family 12 member 3 (SLC12A3)

Linked pathways
Transcription/Translation (SMP0000019) via Epithelial Sodium Channel, Sodium/potassium ATPase, Active Mineralocorticoid receptor (Homo sapiens)_Aldosterone

Proteins
Sodium/potassium-transporting ATPase subunit alpha-3 (ATP1A3, P13637); Solute carrier family 22 member 2 (SLC22A2, O15244); ATPase, (Na+)/K+ transporting, beta 4 polypeptide (B7ZKV8); Chloride channel protein ClC-Ka (CLCNKA, P51800); Sodium/potassium-transporting ATPase subunit gamma (FXYD2, P54710); Large neutral amino acids transporter small subunit 2 (SLC7A8, Q9UHI5); Sodium/potassium-transporting ATPase subunit beta-3 (ATP1B3, P54709); Solute carrier family 12 member 6 (SLC12A6, Q9UHW9); Sodium- and chloride-dependent transporter XTRP3 (SLC6A20, Q9NP91); Solute carrier family 22 member 6 (SLC22A6, Q4U2R8); 4F2 cell-surface antigen heavy chain (SLC3A2, P08195); Y+L amino acid transporter 1 (SLC7A7, Q9UM01); Y+L amino acid transporter 2 (SLC7A6, Q92536); Sodium/potassium-transporting ATPase subunit beta-1 (ATP1B1, P05026); Amiloride-sensitive sodium channel subunit delta (SCNN1D, P51172); Solute carrier family 12 member 3 (SLC12A3, P55017); Amiloride-sensitive sodium channel subunit beta (SCNN1B, P51168); Sodium/potassium-transporting ATPase subunit beta-2 (ATP1B2, P14415); Excitatory amino acid transporter 3 (SLC1A1, P43005); Sodium/potassium-transporting ATPase subunit alpha-4 (ATP1A4, Q13733); Urea transporter 2 (SLC14A2, Q15849); Sodium/potassium-transporting ATPase subunit alpha-1 (ATP1A1, P05023); Sodium-coupled neutral amino acid transporter 4 (SLC38A4, Q969I6); Amiloride-sensitive sodium channel subunit alpha (SCNN1A, P37088); B(0,+)-type amino acid transporter 1 (SLC7A9, P82251); Neutral and basic amino acid transport protein rBAT (SLC3A1, Q07837); Large neutral amino acids transporter small subunit 1 (SLC7A5, Q01650); Mineralocorticoid receptor (NR3C2, P08235); Amiloride-sensitive sodium channel subunit gamma (SCNN1G, P51170); Sodium/potassium-transporting ATPase subunit alpha-2 (ATP1A2, P50993); Solute carrier family 12 member 1 (SLC12A1, Q13621)

Metabolites
Aldosterone; Chloride ion; Chlorothiazide; Hydrogen carbonate; Imino acids; L-Amino acid; L-Cysteine; Large Neutral Amino Acids; Organic Anion; Organic Cation; Potassium; Sodium; Urea

References
PMID 10653443, PMID 1092541, PMID 15644426, PMID 17502342, PMID 15914676, PMID 8812482, PMID 12112667, PMID 8528245, PMID 2430951, PMID 7536695, PMID 14702039, PMID 12953268, PMID 12539047, PMID 15174025

Pathway: Chlorothiazide Action Pathway (SMP0000078, PW000325)